beta2-Adrenergic receptor agonist
KEGG drug group DG01452

Class
  Cardiovascular agent
  DG01456  Adrenergic receptor agonist
  DG01455  beta-Adrenergic receptor agonist

Members
  Dopexamine
  D03891  Dopexamine (USAN/INN)
  D03892  Dopexamine hydrochloride (USAN)
  Isoxsuprine
  D08092  Isoxsuprine (INN)
  D01748  Isoxsuprine hydrochloride (JP19/USP)  <JP>
  D08093  Isoxsuprine lactate
  Orciprenaline
  D08300  Orciprenaline (INN)
  D00685  Metaproterenol sulfate (USP); Orciprenaline sulfate (JP19)
  D04954  Metaproterenol polistirex (USAN)
  Albuterol
  D02147  Albuterol (USP)
  D00683  Albuterol sulfate (USP); Salbutamol sulfate (JP19)  <JP/US>
  Terbutaline
  D08570  Terbutaline (INN)
  D00688  Terbutaline sulfate (JP19/USP)  <JP/US>
  Fenoterol
  D04157  Fenoterol (USAN/INN)
  D01428  Fenoterol hydrobromide (JAN)  <JP>
  D05730  Rimiterol hydrobromide (USAN)
  Hexoprenaline
  D08039  Hexoprenaline (INN)
  D02396  Hexoprenaline sulfate (USAN)
  Isoetharine
  D04625  Isoetharine (USP); Isoetarine (INN)
  D02093  Isoetharine hydrochloride (USP)
  D04626  Isoetharine mesylate (USP)
  Pirbuterol
  D08387  Pirbuterol (INN)
  D00686  Pirbuterol acetate (USAN)
  D01349  Pirbuterol hydrochloride (JAN/USAN)
  Tretoquinol
  D08629  Tretoquinol (INN)
  D01978  Trimetoquinol hydrochloride
  D05037  Trimetoquinol hydrochloride hydrate (JP19)  <JP>
  D03402  Carbuterol hydrochloride (USAN)
  Tulobuterol
  D02151  Tulobuterol (JP19/INN)  <JP>
  D01362  Tulobuterol hydrochloride (JP19)  <JP>
  Salmeterol
  D05792  Salmeterol (USAN/INN)
  D00687  Salmeterol xinafoate (JAN/USP)  <JP/US>
  Formoterol
  D07990  Formoterol (INN)
  D01373  Formoterol fumarate (USP)  <US>
  D05277  Formoterol fumarate hydrate (JP19)  <JP/US>
  Clenbuterol
  D07713  Clenbuterol (INN)
  D01360  Clenbuterol hydrochloride (JAN/USP)  <JP>
  Reproterol
  D08474  Reproterol (INN)
  D05718  Reproterol hydrochloride (USAN)
  Procaterol
  D08424  Procaterol (INN)
  D02404  Procaterol hydrochloride (USAN)
  D05366  Procaterol hydrochloride hydrate (JP19)  <JP>
  Bitolterol
  D07534  Bitolterol (INN)
  D00684  Bitolterol mesylate (USAN); Bitolterol mesilate (JAN)
  Indacaterol
  D09318  Indacaterol (USAN/INN)
  D09319  Indacaterol maleate (JAN/USAN)  <JP>
  D11009  Indacaterol acetate (JAN)
  Olodaterol
  D10145  Olodaterol (USAN/INN)
  D10020  Olodaterol hydrochloride (JAN/USAN)  <US>
  D01635  Methoxyphenamine hydrochloride (JAN)
  Bambuterol
  D07377  Bambuterol (INN)
  D07489  Bambuterol hydrochloride
  Ritodrine
  D02359  Ritodrine (USAN/INN)
  D01263  Ritodrine hydrochloride (JP19/USP)  <JP>
  Arformoterol
  D07463  Arformoterol (INN)
  D02981  Arformoterol tartrate (USAN)  <US>
  Levalbuterol
  D08124  Levosalbutamol (INN)
  D02281  Levalbuterol hydrochloride (USP)  <US>
  D04701  Levalbuterol sulfate (USAN)
  D04703  Levalbuterol tartrate (USAN)  <US>
  Abediterol
  D10219  Abediterol (USAN/INN)
  D10220  Abediterol napadisylate (USAN)
  Vilanterol
  D09696  Vilanterol (USAN/INN)
  D09697  Vilanterol trifenatate (JAN/USAN)
  D01589  Mabuterol hydrochloride (JAN)
  D01835  Clorprenaline hydrochloride (JAN/USAN)
  D03587  Colterol mesylate (USAN)
  D05476  Picumeterol fumarate (USAN)
  D05691  Ractopamine hydrochloride (USP)
  D05832  Sibenadet hydrochloride (USAN)
  D06374  Zinterol hydrochloride (USAN)
  D08945  Milveterol hydrochloride (USAN)
